Association Between Gut Microbiota and Osteoarthritis: A Review of Evidence for Potential Mechanisms and Therapeutics
Association Between Gut Microbiota and Osteoarthritis: A Review of Evidence for Potential Mechanisms and Therapeutics. Zhentian Wei, et al. Front Cell Infect Microbiol. 2022;12:812596. PMC8966131, F4

Mechanisms by which lipopolysaccharide (LPS) affects the development of OA. I LPS is involved in OA by activating innate immune response via the formation of the LPS–LBP–CD14–TLR4–MD-2 complex, increasing NF-κB levels, up regulating TNF, IL-1β, IL-6, IL-8 and RANKL levels, raising the production of MMPs and further reinforcing NF-κB activation. II LPS is involved in OA by activating complement pathway in chondrocytes (). III LPS is involved in OA by inducing inflammation in adipose tissue, precipitated systemic changes in cytokines, adipokines and growth factors, and finally affecting the local inflammatory environment inside the knee joint (). LPS, lipopolysaccharide; LBP, LPS binding protein; MD-2, myeloid differentiation protein-2; NF-κB, nuclear factor kappa-light-chain-enhancer of activated B cells; TNF, tumor necrosis factor; IL-1β, interleukin-1-beta; RANKL, receptor activator of NF-κB ligand; PTX3, long pentraxin 3; MMPs, matrix metalloproteinases.

Possible Homo sapiens genes, matched automatically to the figure's text: LBP, CD14, TNF, C3, PTX3
